Ebp, phenylalkylamine Ca2+ antagonist (emopamil) binding protein (Mus musculus)
============================================================

Lipid-related gene in the LIPID MAPS Proteome Database (LMP000710). Gene ID 13595. UniProt P70245.

Synonyms: AI255399; Pabp; Td; mSI
Map Location: X A1.1 X 3.7 cM
EC Number: 5.3.3.5
Catalytic Activity: 5-alpha-cholest-7-en-3-beta-ol = 5-alpha- cholest-8-en-3-beta-ol.
Disease: Note=Defects in Ebp are a cause of 'Tattered' (Td) which is an X-linked, semidominant mouse mutation associated with prenatal male lethality. Heterozygous females are small and at 4 to 5 days of age develop patches of hyperkeratotic skin where no hair grows, resulting in a striping of the coat in adults. Craniofacial anomalies and twisted toes have also been observed in some affected females.
Function: Catalyzes the conversion of Delta(8)-sterols to their corresponding Delta(7)-isomers.
Pathway: Steroid biosynthesis; cholesterol biosynthesis.
Similarity: Belongs to the EBP family. {ECO:0000305}.
Subcellular Location: Endoplasmic reticulum membrane; Multi-pass membrane protein.
KEGG pathways: Metabolic pathways; Steroid biosynthesis
Reactome pathways: Cholesterol biosynthesis
GO function: C-8 sterol isomerase activity (IDA); cholestenol delta-isomerase activity (IEA)
GO process: cholesterol biosynthetic process (IEA); hemopoiesis (IMP); sterol biosynthetic process (IMP)
GO component: endoplasmic reticulum membrane (TAS); integral component of membrane (IEA)
Domains: Emopamil-binding protein